CASQ1 (Homo sapiens): relations recorded in Comparative Toxicogenomics Database
This database curates links between chemicals and genes. Its gene-to-gene pairs are inferred by rule, often only because both genes are linked to the same chemical, so the cited papers may not show a direct effect.

CASQ1 is affected by Arsenic [PMID 25304211, 36861143]; CGP 52608 [PMID 28238834]; S-(1,2-dichlorovinyl)-L-cysteine [PMID 35811015]; aflatoxin B1 [PMID 27153756]; benzo[a]pyrene [PMID 22228805, 22316170, 27901495]; doxorubicin [PMID 29803840]; methylarsonous acid [PMID 24625837]; silicon dioxide [PMID 25895662]; sunitinib [PMID 31533062]; triclosan [PMID 30510588].
CASQ1 is in a complex with RORA.